# H2L5186303
Type: synthetic organic

Targets:
1. LPA2 receptor [LPAR2] (antagonist, selective; pIC50 8.1; human; PMID 18467108, 19800804)
2. LPA3 receptor [LPAR3] (antagonist; pIC50 5.9; human; PMID 19800804)